Olfactory receptors, family 14
Organism: Homo sapiens
Source: HGNC, mainclass

Members (7):
- OR14A16, OR14A2, OR14C36, OR14I1, OR14J1, OR14K1, OR14L1